Pathway figure: Induction of PD-L1 by IFNG signaling pathway and microRNAs target the key genes in the pathway
Paper: The Roles of microRNAs in Regulating the Expression of PD-1/PD-L1 Immune Checkpoint. Qingshui Wang, et al. Int J Mol Sci. 2017 Dec;18(12):2540. PMC5751143, F1
Text mining of the figure suggests these Homo sapiens genes: MIR4717, PTEN, MIR19A, MTOR, EIF4B, IRF1

Caption: Induction of PD-L1 by IFN-γ signaling pathway and microRNAs target the key genes in the pathway. The green arrow means stimulatory modification, the red “T” symbol means inhibitory modification.
